# urocortin 1
Type: peptide

Targets:
- CRF1 receptor [CRHR1] (agonist, full agonist; pKd 8.3-9.8; human; PMID 11123370, 8612563, 7477349, 9918582, 11416224)
- CRF2 receptor [Crhr2] (agonist, full agonist; pKd 9.0-9.4; mouse; PMID 11123370, 8612563, 7477349, 9918582, 11416224)
- CRF2 receptor [Crhr2] (agonist, full agonist; pKd 8.7-9.2; mouse; PMID 8612563, 9918582, 11416224)
- CRF2 receptor [CRHR2] (agonist, full agonist; pKd 8.6-9.4; human; PMID 11123370)